# Physiological Sexual Disorders
Organism: Homo sapiens
Source: DisGeNet, disease

Members (4):
1. PRL, PTGER1, PTGER2, PTGER4